Curated chemical-gene interactions, Comparative Toxicogenomics Database
Organism: Paracyclopina nana

Effects on cell and tissue processes:
- [2,2',4,4'-tetrabromodiphenyl ether affects unsaturated fatty acid biosynthetic process] which affects the abundance of the compound, in Body Regions (PMID 27825063)

Compound: Arachidonic Acid (MeSH D016718)
